Reaction: ATP + 1,2-dioctadecanoylglycerol = ADP + 1,2-dioctadecanoyl-sn-glycerol 3-phosphate
Not balanced or not checked.
Compounds:
- ATP (MNXM3; chebi:30616), C10H12N5O13P3, charge -4, SMILES NC1=NC=NC2=C1N=CN2[C@@H]1O[C@H](COP(=O)([O-])OP(=O)([O-])OP(=O)([O-])[O-])[C@@H](O)[C@H]1O
- 1,2-dioctadecanoylglycerol (MNXM4217; chebi:234601), C39H76O5, charge 0, SMILES CCCCCCCCCCCCCCCCCC(=O)OCC(CO)OC(=O)CCCCCCCCCCCCCCCCC
- ADP (MNXM40333; chebi:456216), C10H12N5O10P2, charge -3, SMILES NC1=NC=NC2=C1N=CN2[C@@H]1O[C@H](COP(=O)([O-])OP(=O)([O-])[O-])[C@@H](O)[C@H]1O
- 1,2-dioctadecanoyl-sn-glycerol 3-phosphate (MNXM737491; seedM:cpd15526)

The same reaction in each source database:
- ModelSEED: ATP + 1,2-Diacyl-sn-glycerol dioctadecanoyl = ADP + 1,2-dioctadecanoyl-sn-glycerol 3-phosphate

Names: diacylglycerol kinase (n-C18:0); DAGK180; diacylglycerol kinase (ATP)
EC numbers: 2.7.1.107 (diacylglycerol kinase (ATP))
Source identifiers: ModelSEED rxn08299
MetaNetX MNXR135770
